MNXR148242: D-Apiitol:NAD+ 1-oxidoreductase

Reaction: NADH + aldehydo-D-apiose = D-apiitol + NAD(+) + H2O
Not balanced or not checked.
EC numbers: 1.1.1.114 (apiose 1-reductase)

The same reaction in each source database:
- ModelSEED rxn02553 (D-Apiitol:NAD+ 1-oxidoreductase): H2O + NAD + D-Apiitol = NADH + 3 H+ + D-Apiose
